L-cysteine biosynthesis in Xanthomonas citri pv. citri (strain 306)

Class: Amino-acid biosynthesis

Sub-pathway: L-cysteine from L-serine
Step 1 of 2: Serine O-succinyltransferase, gene metX (XAC2332), UniProt Q8PK44, EC 2.3.1.-
  succinyl-CoA + L-serine = O-succinyl-L-serine + CoA [RHEA:52820]
  Location: Cytoplasm
  Evidence for the pathway: by sequence model
